# Channel-forming Histatin Antimicrobial Peptide (Histatin)
Organism: Homo sapiens
Source: TCDB, family

Members (3):
HTN1, HTN3, STATH